Relations of Homo sapiens FCER1G in PhosphoSitePlus, through Pathway Commons

FCER1G has its phosphorylation controlled by PRKACA [PMID 20058876, 20166139, 23911959, 24275569, 24670416, 24719451 and 2 more]; PRKCB [PMID 20058876, 20166139, 23911959, 24275569, 24670416, 24719451 and 2 more]; PRKCD [PMID 20058876, 20166139, 23911959, 24275569, 24670416, 24719451 and 2 more].